Alternative complement activation
Signed pathway graph from Reactome. Organism: Homo sapiens.

- H2O activates or gives rise to (+) C3(H2O)
- C3(H2O) activates or gives rise to (+) C3(H2O)
- C3(H2O):Factor B is a complex of C3(H2O), CFB
- C3 is released or formed from C3b:Factor Bb:Properdin complex, C3(H2O)
- C3b:C3b:Factor Bb: Properdin complex is a complex of C3b:Factor Bb:Properdin complex, C3(H2O)
- CFB is released or formed from CFD, C3(H2O):Factor B, C3b:Factor B complex
- C3b:Factor B complex is a complex of C3b, CFB
- C3b:Factor Bb complex is a complex of C3(H2O):Factor B, C3b:Factor B complex
- C3b:Factor Bb complex activates or gives rise to (+) C3b:Factor Bb:Properdin complex
- C3(H2O):Factor Bb is a complex of C3b:Factor B complex, C3(H2O):Factor B
- C3b is a complex of C3(H2O):Factor Bb, C3(H2O)

Genes (3): C3, CFB, CFD